HSD17B11 (hydroxysteroid (17-beta) dehydrogenase 11)
Signalling relations curated in SPIKE. Organism: Homo sapiens.

- Interacts with: BRF2 (Y2H) [PMID 17145710, 17353931]; GSTK1 (Y2H) [PMID 17145710, 17353931]; PTP4A3 (Y2H) [PMID 17145710, 17353931]